MNXR204747: reaction in the MetaNetX namespace

Reaction: FADH2 + 3-hydroxy trans5,8tetradecadienoyl coa + 2 H(+) = FAD + (5E,8E)-tetradecadienoyl-CoA(4-) + H2O
Mass and charge balanced.

The same reaction in each source database:
- VMH FAOXC142C142OHm: Water + Flavin adenine dinucleotide oxidized + trans5,8tetradecadienoylcoa => Flavin adenine dinucleotide reduced + 3-hydroxy trans5,8tetradecadienoyl coa
